EC 2.1.1.63: methylated-DNA-[protein]-cysteine S-methyltransferase (BRENDA) (part 2 of 6)
Reaction: DNA (containing 4-O-methylthymine) + protein L-cysteine = DNA (without 4-O-methylthymine) + protein S-methyl-L-cysteine
Inhibitors (-) in Homo sapiens: temozolomide (treatment for 5 days depletes MGMT in peripheral mononuclear cells in at least 76% of patients and low MGMT activity is correlated with severe thrombocytopenia during the first treatment cycle) [Geoerger 2005]; Br(CH2)2Br (inactivates purified AGT and mutant R128A to approximately the same extent; inactivates purified AGT and mutant R128A to approximately the same extent, small reduction in the loss of activity in the absence of DNA, but no effect at all in the presence of DNA, inactivates mutant Y114A much less than wild-type, and DNA completely prevents this inactivation, mutants P140K and Y158H are less inactivated than wild-type AGT, specifically in the presence of DNA) [Liu 2007]; Br(CH2)3Br (mutant P140K requires higher concentrations than wild-type AGT for inactivation) [Liu 2007]; Br(CH2)5Br (mutant P140K requires higher concentrations than wild-type AGT for inactivation) [Liu 2007]; BrCH2Br (wild-type AGT and mutant P140K show no difference in sensitivity to BrCH2Br) [Liu 2007]; O6-benzylguanine (mutants P140K and Y158H are the most resistant) [Liu 2007]; N9-cyclopentyl-O6-(4-bromothenyl)guanine (efficient inhibitor of wild-type AGT) [Juillerat 2005]; O6-(4-bromothenyl)guanine [Juillerat 2005]; formaldehyde (decreases activity at levels up to 3fold higher than the maximally allowed workplace concentration, no decrease at the maximally allowed level) [Sabharwal 2006]; substances present in the saliva of tobacco and betel nut chewers [Sabharwal 2006]; Ni2+ (purified protein is not very sensitive to this metal but the loss of AGT could contribute to the well-known carcinogenicity of nickel) [Sabharwal 2006]; O6-benzyl-2'-deoxyguanosine [Sabharwal 2006]; O6-benzylguanine (binds in the active site pocket, abolishes resistance against therapeutic agents temozolomide and N,N'-bis(2-chloroethyl)-N-nitrosourea) [Sabharwal 2006]; 4-[bis(2-chloroethyl)amino]-L-phenylalanine (hyperthermia enhances the inhibitory effects of L-phenylalanine mustard on melanoma cell growth) [Pagani 2007]; temozolomide (TMZ; tumor cells with high levels of MGMT and/or with a defective DNA mismatch repair are resistant to temozolomide, hyperthermia significantly enhances temozolomide cytotoxicity in mismatch repair-proficient cells, either endowed or not with MGMT activity, and in mismatch repair-deficient cells, hyperthermia alone does not affect MGMT activity, but enhances the enzyme depletion induced by temozolomide treatment) [Pagani 2007]
Inhibitors (-) in Homo sapiens: alkyltransferase-like protein (inhibits the transfer of methyl groups to MGMT, thus the action of MGMT on 6-O-methylguanine in DNA, inhibition is reversible by prolonged incubation in the presence of MGMT) [Pearson 2005]; hydroxyethyl guanine-modified oligodeoxyribonucleotides are not effective inactivators of MGMT [Shibata 2006]; O6-(4-bromothenyl)guanine (most potent inactivator described to date) [Shibata 2006]; O6-methylguanine [Shibata 2006]; epigenetic silencing by promoter methylation, it has been reported that the E1A gene product of adenovirus efficiently inhibits the promoter activity of MGMT [Verbeek 2008]; O6-(4-bromothenyl)guanine (pseudosubstrate, direct inhibitor) [Verbeek 2008]; O6-alkylating drugs (O6-alkylating drugs deplete MGMT activity indirectly via alkylation of DNA) [Verbeek 2008]; O6-benzylguanine (pseudosubstrate, direct inhibitor) [Verbeek 2008]; 2-([2-amino-6-[(4-bromothiophen-2-yl)methoxy]-9H-purin-9-yl]methoxy)ethanol [McMurry 2007]; 4-[(4-bromothiophen-2-yl)methoxy]-1H-pyrazolo[3,4-d]pyrimidin-6-amine [McMurry 2007]; 6-(1-benzofuran-2-ylmethoxy)-9H-purin-2-amine [McMurry 2007]; 6-(4,5,6,7-tetrahydro-1-benzothiophen-2-ylmethoxy)-9H-purin-2-amine [McMurry 2007]; 6-(naphtho[1,2-b]thiophen-2-ylmethoxy)-9H-purin-2-amine [McMurry 2007]; 6-(naphtho[2,1-b]thiophen-2-ylmethoxy)-9H-purin-2-amine [McMurry 2007]; 6-(phenanthro[9,10-b]thiophen-2-ylmethoxy)-9H-purin-2-amine [McMurry 2007]; 6-[(1-methyl-4-nitro-1H-pyrrol-2-yl)methoxy]-9H-purin-2-amine [McMurry 2007]; 6-[(4-bromothiophen-2-yl)methoxy]-9-(2-deoxy-beta-D-erythro-pentofuranosyl)-9H-purin-2-amine [McMurry 2007]; 7-[(4-bromothiophen-2-yl)methoxy]-2,3-dihydro-1H-[1,2,3]triazolo[4,5-d]pyrimidin-5-amine [McMurry 2007]; 9-beta-D-arabinofuranosyl-6-[(4-bromothiophen-2-yl)methoxy]-9H-purin-2-amine [McMurry 2007]; O4-(4-bromothenylpterin) [McMurry 2007]; O6-(1,2-thiazol-4-ylmethyl)guanine [McMurry 2007]; O6-(1,3-oxazol-5-yl)guanine [McMurry 2007]; O6-(1,3-thiazol-5-yl)guanine [McMurry 2007]; O6-(1-benzofuran-2-ylmethyl)guanine [McMurry 2007]; O6-(2-benzo[b]thienylmethyl)guanine [McMurry 2007]; O6-(3-pyridyl)guanine [McMurry 2007]; O6-(4-(2-chloropyridyl))guanine [McMurry 2007]; O6-(4-bromothenyl)-8-oxaguanine [McMurry 2007]; O6-(4-bromothenyl)-8-thiaguanine [McMurry 2007]; O6-(4-bromothenyl)guanine (PaTrin, PaTrin-2, Lomeguatrib) [McMurry 2007]; O6-(4-pyridyl)guanine [McMurry 2007]; O6-furfurylguanine [McMurry 2007]; O6-thenylguanine (original Patrin, became Patrin-1) [McMurry 2007]
Inhibitors (-) in Homo sapiens: O6-[(1-methyl-1H-imidazol-5-yl)methyl]guanine [McMurry 2007]; temozolomide (TMZ) [Jeuken 2007]; O6-benzylguanine (a synthetic MGMT inhibitor) [Remington 2009]; O6-methylguanine oligonucleotide (preincubation of extracts with a short oligonucleotide containing a single O6-methylguanine residue causes essentially complete loss of ATase activity) [Skorvaga 1998]; DNA (containing 6-O-carboxymethylguanine) [Senthong 2013]; DNA (containing 6-O-methylguanine) [Senthong 2013]; O6-benzylguanine the pseudosubstrate depletes the enzyme by activating its suicidal dealkylation mechanism [Cabrini 2015]; 2-hexaprenyl-6-methoxy-1,4-benzoquinone [Yang 2019]; methotrexate [Yang 2019]; O6-benzyl guanine [Yang 2019]
IC50 in Homo sapiens: 0.0000014-0.000003 mM for double-stranded oligonucleotides (6-O-methylguanine, 6-O-(4-fluorobenzyl)-guanine, 6-O-(3-fluorobenzyl)-guanine, 6-O-(2-fluorobenzyl)-guanine, 6-O-benzylguanine, 6-O-benzylhypoxanthine. IC50: 1.4-3.0 nM) [Terashima 1997]; 0.00009 mM for O6-benzylguanine (N-hAGT and C-hAGT complex) [Fang 2005b]; 0.00022 mM for O6-benzylguanine (N-hAGT) [Fang 2005b]; 0.0001 mM for O6-benzylguanine (wild-type) [Liu 2007]; 0.004 mM for O6-benzylguanine (mutant P140A) [Liu 2007]; 0.005 mM for O6-benzylguanine (mutant G160R) [Liu 2007]; 0.015 mM for O6-benzylguanine (mutant G156A) [Liu 2007]; 0.62 mM for O6-benzylguanine (mutant Y158H) [Liu 2007]; 1.2 mM for O6-benzylguanine (mutant P140K) [Liu 2007]; 0.0005 mM for N9-cyclopentyl-O6-(4-bromothenyl)guanine [Juillerat 2005]; 0.0000001 mM for O6-(4-bromothenyl)guanine [Shibata 2006]; 0.0000028 mM for O6-(4-bromothenyl)-8-thiaguanine [McMurry 2007]; 0.0000034 mM for O6-(4-bromothenyl)guanine (Patrin, PaTrin-2, Lomeguatrib) [McMurry 2007]; 0.000006 mM for 4-[(4-bromothiophen-2-yl)methoxy]-1H-pyrazolo[3,4-d]pyrimidin-6-amine [McMurry 2007]; 0.000018 mM for O6-thenylguanine [McMurry 2007]; 0.000022 mM for 6-(naphtho[1,2-b]thiophen-2-ylmethoxy)-9H-purin-2-amine [McMurry 2007]; 0.000025 mM for O4-(4-bromothenylpterin) [McMurry 2007]; 0.00003 mM for O6-(2-benzo[b]thienylmethyl)guanine [McMurry 2007]; 0.000033 mM for O6-(1,3-thiazol-5-yl)guanine [McMurry 2007]; 0.000035 mM for O6-(1-benzofuran-2-ylmethyl)guanine [McMurry 2007]; 0.00004 mM for O6-(4-(2-chloropyridyl))guanine [McMurry 2007]; 0.000045 mM for 7-[(4-bromothiophen-2-yl)methoxy]-2,3-dihydro-1H-[1,2,3]triazolo[4,5-d]pyrimidin-5-amine [McMurry 2007]; 0.00005 mM for 6-(naphtho[2,1-b]thiophen-2-ylmethoxy)-9H-purin-2-amine [McMurry 2007]; 0.00007 mM for O6-(1,2-thiazol-4-ylmethyl)guanine [McMurry 2007]; 0.00008 mM for 6-(1-benzofuran-2-ylmethoxy)-9H-purin-2-amine [McMurry 2007]; 0.000095 mM for 6-[(4-bromothiophen-2-yl)methoxy]-9-(2-deoxy-beta-D-erythro-pentofuranosyl)-9H-purin-2-amine [McMurry 2007]; 0.000115 mM for 9-beta-D-arabinofuranosyl-6-[(4-bromothiophen-2-yl)methoxy]-9H-purin-2-amine [McMurry 2007]; 0.00013 mM for O6-(4-pyridyl)guanine [McMurry 2007]; 0.0002 mM for O6-benzylguanine [McMurry 2007]; 0.00024 mM for O6-(4-bromothenyl)-8-oxaguanine [McMurry 2007]; 0.0003 mM for O6-furfurylguanine [McMurry 2007]; 0.00033 mM for 2-([2-amino-6-[(4-bromothiophen-2-yl)methoxy]-9H-purin-9-yl]methoxy)ethanol [McMurry 2007]; 0.00035 mM for O6-(1,3-oxazol-5-yl)guanine [McMurry 2007]
IC50 in Homo sapiens: 0.00043 mM for O6-(3-pyridyl)guanine [McMurry 2007]; 0.00055 mM for 6-[(1-methyl-4-nitro-1H-pyrrol-2-yl)methoxy]-9H-purin-2-amine [McMurry 2007]; 0.0011 mM for 6-(phenanthro[9,10-b]thiophen-2-ylmethoxy)-9H-purin-2-amine [McMurry 2007]; 0.0085 mM for O6-[(1-methyl-1H-imidazol-5-yl)methyl]guanine [McMurry 2007]; 0.185 mM for 6-(4,5,6,7-tetrahydro-1-benzothiophen-2-ylmethoxy)-9H-purin-2-amine [McMurry 2007]; 0.0004 mM for O6-benzylguanine (at pH 7.5 and 37°C) [Hongo 2015]; 0.00000093 mM for DNA (containing 6-O-methylguanine) (in 50 mM Tris-HCl pH 8.3, at 37°C) [Senthong 2013]; 0.0000018 mM for DNA (containing 6-O-carboxymethylguanine) (in 50 mM Tris-HCl pH 8.3, at 37°C) [Senthong 2013]; 0.00088 mM for O6-benzylguanine (at pH 8.0 and 37°C) [Kishida 2012]
kcat in Homo sapiens: second order repair rate constants of 6-O-methyl and 6-O-ethylguanine containing substrates [Liem 1994]
Specific activity in Homo sapiens: developmemt of a novel fluorometric oligonucleotide assay to measure enzyme activity in cellular and tissue extracts [Kreklau 2001]; M14 cell line, 136, PR-Mel cell line 15 fmol of 3H-methyl groups transferred per mg of protein in cell extract [Pagani 2007]
Function in Homo sapiens: physiological function (MGMT promoter methylation modulated by p53 status can partially promote p53 mutation occurrence in advanced lung tumors) [Lai 2008]; physiological function (the DNA repair protein O6-alkylguanine-DNA alkyltransferase is a principal mechanism of cellular resistance to the toxic and mutagenic effects of DNA damage produced by certain monofunctional alkylating agents. ATase operates by the transfer of the offending alkyl groups from the O6 position of guanine and the O4 position of thymine in damaged DNA to a cysteine residue at the active site of the protein. This is an irreversible process that results in the stoichiometric inactivation of the protein) [Skorvaga 1998]; malfunction (enzyme deficiency leads to a tremendously enhanced sensitivity toward alkylation-induced colorectal carcinogenesis) [Fahrer 2013]; physiological function (the suicide DNA repair protein plays role in the protection against the cytotoxic and mutagenic effects of alkylating agents causing colorectal carcinogenesis) [Fahrer 2013]; physiological function (the enzyme is a negative effector of glioblastoma multiforme invasion. Enzyme expression inversely correlates with angiogenesis and invasion in glioma) [Chahal 2012]; physiological function (the DNA repair protein has an essential role in maintaining genomic stability by removing 6-O-methylguanine adducts) [Chikan 2015]
Expression in Homo sapiens: down-regulated (neither short-term (24 h) nor long-term changes (7 weeks) in S-adenosyl-L-methionine/S-adenosylhomocysteine ratio alter global or MGMT promoter methylation, however, experimentally elevated S-adenosylhomocysteine levels significantly decrease MGMT mRNA levels by more than 50%) [Hermes 2008]; up-regulated (MGMT activity is significantly higher in the group with the lowest consumption of vegetables than in the group with the greatest vegetable consumption) [Billson 2009]; promoter methylation of O6-methylguanine-DNA-methyltransferase in lung cancer is regulated by p53 [Lai 2008]; down-regulated (a loss of MGMT expression is noted in 20 cases of 60 total soft tissue sarcomas) [Kim 2009]; down-regulated (extensive methylation of MGMT promoter is associated with loss/reduced protein expression, methylation of MGMT promoter region is essential for methylation-induced silencing of this gene) [Nagasaka 2008]; up-regulated (ependymomas lack MGMT promoter hypermethylation and show high MGMT protein expression) [Buccoliero 2008]; down-regulated (there is a good correlation between the increasing MGMT promoter methylation and decreased MGMT expression, in most patients who has been treated with temozolomide, there is decreased MGMT expression in the post treatment sample when compared to the primary sample) [Parkinson 2008]; down-regulated (interleukin-24 down-regulates O6-methylguanine-DNA methyltransferase in melanoma cells, accumulation of functional p53 is essential for interleukin-24-induced down-regulation of O6-methylguanine-DNA methyltransferase) [Zheng 2008]; up-regulated (resistance to alkylating agents such as temozolomide correlates with increased expression of O6-methylguanine-DNA methyltransferase) [Zheng 2008]; microRNA-603 directly interacts with the 3'-UTR region of enzyme gene and produces a 6fold decrease of both enzyme mRNA and protein upon transfection in glioblastoma cell line in vitro. Downregulation of enzyme expression by microRNA-181d and microRNA-767-3p is due to degradation of the enzyme mRNA. microRNA-221 and microRNA-222 also downregulate the enzyme expression (down-regulated) [Cabrini 2015]; down-regulated (treatment with 0.05 mM disulfiram reduces enzyme protein expression) [Zhao 2015]
Localisation in Homo sapiens: nucleus [Sabharwal 2006, Maxwell 2006, Remington 2009, Cabrini 2015]; cytoplasm [Sasai 2008]; nucleus (mainly localized in the nucleus) [Sasai 2008]
Source tissue in Homo sapiens: fibroblast [Inoue 2000, Sabharwal 2006]; astrocyte (low activity) [Nutt 1995]; oligodendroglioma cell (low 6-O-methylguanine-DNA methyltransferase activity may contribute to the chemosensitivity of some human oligodendrogliomas) [Nutt 1995]; lung cancer cell [Mattern 1998]; JURKAT cell [D'Atri 2000]; bone marrow [Kreklau 2001]; brain [Kreklau 2001]; kidney [Kreklau 2001]; liver [Kreklau 2001]; lung [Kreklau 2001, Povey 2006]; spleen [Kreklau 2001]; esophageal cancer cell (esophageal squamous cell carcinoma) [Fang 2005a]; medulloblastoma cell (D283 MED, D341 MED and Daoy) [Bacolod 2004]; PBMC cell line [Geoerger 2005]; astrocyte [Blough 2007]; glioma cell line [Blough 2007, Jeuken 2007]; SF-767 cell [Blough 2007]; bone marrow (low level) [Sabharwal 2006]; breast (AGT expression is increased in breast cancer compared to normal breast) [Sabharwal 2006]; glioma cell [Sabharwal 2006, Sasai 2008, Remington 2009]; HeLa cell [Sabharwal 2006]; HeLa-S3 cell [Sabharwal 2006]; liver (lowered in cirrhotic liver) [Sabharwal 2006]; lung (increased in lung cancers from smokers rather than non-smokers) [Sabharwal 2006]; absent from brain [Sabharwal 2006]; bronchial epithelial cell (activity is significantly decreased in samples from current smokers compared to nonsmokers) [Povey 2006]; PBMC cell line (MGMT activity is significantly lower in bronchial epithelial cells than in PBMC cells) [Povey 2006]; M14 cell [Pagani 2007]; melanoma cell line [Pagani 2007]; melanoma cell line (three lines with different MGMT activity and functional status of the mismatch repair system) [Pagani 2007]; PR-Mel cell and GL-Mel-D2 cell [Pagani 2007]; PR-Mel cell [Pagani 2007]; HT-29 cell [Kuo 2006, Li 2012]; malignant glioma cell [Maxwell 2006]; liver (MGMT is ubiquitously expressed, the liver expresses the highest levels and haematopoietic tissues and brain the lowest) [Verbeek 2008]; glioma cell (biopsies) [Jeuken 2007]; lymphocyte [Sasai 2008]; macrophage [Sasai 2008]; microglia [Sasai 2008]; vascular endothelial cell [Sasai 2008]; diffuse large B-cell lymphoma cell [Lee 2009]; Hep-G2 cell [Hermes 2008]; LN-18 cell [Hermes 2008, Chahal 2012]; LN-229 cell [Hermes 2008]; Tu-113 cell [Hermes 2008]; Tu-132 cell [Hermes 2008]; U-87MG cell [Hermes 2008, Remington 2009, Robinson 2010]; colorectal mucosa [Billson 2009]; A-549 cell [Lai 2008]; NCI-H1299 cell [Lai 2008]; NCI-H1355 cell [Lai 2008]; NCI-H23 cell [Lai 2008]; NCI-H441 cell [Lai 2008]; NCI-H460 cell [Lai 2008]
Source tissue in Homo sapiens: NHBE cell [Lai 2008]; colorectal cancer cell [Nakajima 2008, Nagasaka 2008, Zhong 2010, Senthong 2013, Cabrini 2015]; primary cell [Nakajima 2008]; soft tissue sarcoma cell [Kim 2009]; colon [Nagasaka 2008, Fahrer 2013]; brain tumor cell [Buccoliero 2008]; ependymoma cell [Buccoliero 2008]; glioblastoma cell [Parkinson 2008, Robinson 2010, Lin 2012, Hongo 2015, Kishida 2012, Cabrini 2015, Franceschi 2018]; peripheral blood mononuclear cell [Sabharwal 2011]; melanoma cell [Zheng 2008]; glioblastoma cell line (RG-43 cell) [Robinson 2010]; A-431 cell [Hongo 2015]; rectum [Fahrer 2013]; A-172 cell [Chahal 2012]; T-98G cell [Chahal 2012, Cabrini 2015]; U-138 cell [Chahal 2012]; U-251 cell [Chahal 2012]; U-373 cell [Chahal 2012]; HeLa S3 cell [Li 2012]; T-98 cell [Kishida 2012]; U-251SP cell [Kishida 2012]; head and neck cancer cell [Cabrini 2015]; LN-340 cell [Cabrini 2015]; lymphoma cell [Cabrini 2015]; non-small cell lung cancer cell [Cabrini 2015]; medulloblastoma cell [Kurimoto 2017]; pituitary gland tumor cell [Zhao 2015]; gastric cancer cell [Chikan 2015]
Variants in Homo sapiens: K107L (mutant is deficient in DNA repair) [Oh 1996]; C145A (inactive mutant enzyme forms a specific and stable complex with a 6-O-methylguanine-containing oligonucleotide substrate) [Hazra 1997]; C145S (inactive mutant enzyme forms a specific and stable complex with a 6-O-methylguanine-containing oligonucleotide substrate) [Hazra 1997]; deletion of more than 8 or 31 residues from the amino or carboxyl terminus, respectively, leads to the loss of both activity and substrate binding. Removal of Arg9 or Leu176 and distal residues inactivates the protein [Hazra 1997]; three allelic variants: V1 with amino acid substitution Leu84Phe, variant V2 with amino acid substitution Trp65Cys and variant V3 with a silent mutation. Wild-type and V1 variant have similar enzymatic and physicochemical properties, while variant V2 is considered to be unstable and rare [Inoue 2000]; the 28-amino acid carboxy-terminal tail of the enzyme is not required for activity and modulates the rate of 6-O-methylguanine DNA methyltransferase repair at reduced temperatures and plays a role in substrate specificity [Morgan 1993]; C5A (smaller increase in stability on zinc addition than the wild-type hAGT) [Rasimas 2003a]; H29A (does not show the stability enehancement of wild-type hAGT with its intact zinc coordination sphere) [Rasimas 2003a]; H85A (does not show the stability enehancement of wild-type hAGT with its intact zinc coordination sphere) [Rasimas 2003a]; C145A (inactive mutant protein) [Liu 2004]; G156C (mutant form expressed by the medulloblastoma cell line D283 MED, mutant enzyme is not easily inhibited by O6-benzylguanine) [Bacolod 2004]; K165T (mutant form expressed by the medulloblastoma cell line D341 MED, mutant enzyme is not easily inhibited by O6-benzylguanine) [Bacolod 2004]; Y114F (mutant form expressed by the medulloblastoma cell line Daoy, mutant enzyme is not easily inhibited by O6-benzylguanine) [Bacolod 2004]; G160W (cells overexpressing W160AGT do not become labeled, even when incubated with O6-propargylguanine for extended periods of time) [Heinis 2006]; insertion of random amino acid loops into the protein backbone reveals mutants that react with the non-natural substrate O6-propargylguanine, libraries generated by conventional random or targeted saturation mutagenesis, by contrast, do not yield any mutants with activity towards this new substrate [Heinis 2006]; C24A (mutation of Cys24 prevents the zinc-dependent alkyl transferase by N-terminal domain human AGT) [Fang 2005b]

References:
[Oh 1996] Oh, H.K.; Teo, A.K.C.; Ali, R.B.; Lim, A.; Ayi, T.C.; Yarosh, D.B.; Li, B.F.L. Conformational change in human DNA repair enzyme O6-methylguanine-DNA methyltransferase upon alkylation of its active site by SN1 (indirect-acting) and SN2 (direct-acting) alkylating agents: breaking a "salt-link"? (1996), Biochemistry, 35, 12259-12266.
[Hazra 1997] Hazra, T.K.; Roy, R.; Biswas, T.; Grabowski, D.T.; Pegg, A.E.; Mitra, S. Specific recognition of O6-methylguanine in DNA by active site mutants of human O6-methylguanine-DNA methyltransferase (1997), Biochemistry, 36, 5769-5776.
[Terashima 1997] Terashima, I.; Kawate, H.; Sakumi, K.; Sekiguchi, M.; Kohda, K. Substrate specificity of human O6-methylguanine-DNA methyltransferase for O6-benzylguanine derivatives in oligodeoxynucleotides (1997), Chem. Res. Toxicol., 10, 1234-1239.
[Inoue 2000] Inoue, R.; Abe, M.; Nakabeppu, Y.; Sekiguchi, M.; Mori, T.; Suzuki, T. Characterization of human polymorphic DNA repair methyltransferase (2000), Pharmacogenetics, 10, 59-66.
[Liem 1994] Liem, L.K.; Lim, A.; Li, B.F.L. Specificities of human, rat and E.coli O6-methylguanine-DNA methyltransferases towards the repair of O6-methyl and O6-ethylguanine in DNA (1994), Nucleic Acids Res., 22, 1613-1619.
[Nutt 1995] Nutt, C.L.; Costello, J.F.; Bambrick, L.L.; Yarosh, D.B.; Swinnen, L.J.; Chambers, A.F.; Cairncross, J.G. O6-Methylguanine-DNA methyltransferase in tumors and cells of the oligodendrocyte lineage (1995), Can. J. Neurol. Sci., 22, 111-115.
[Mattern 1998] Mattern, J.; Eichhorn, U.; Kaina, B.; Volm, M. O6-Methylguanine-DNA methyltransferase activity and sensitivity to cyclophosphamide and cisplatin in human lung tumor xenografts (1998), Int. J. Cancer, 77, 919-922.
[D'Atri 2000] D'Atri, S.; Graziani, G.; Lacal, P.M.; Nistico, V.; Gilberti, S.; Faraoni, I.; Watson, A.J.; Bonmassar, E.; Margison, G.P. Attenuation of O(6)-methylguanine-DNA methyltransferase activity and mRNA levels by cisplatin and temozolomide in jurkat cells (2000), J. Pharmacol. Exp. Ther., 294, 664-671.
[Kreklau 2001] Kreklau, E.L.; Liu, N.; Li, Z.; Cornetta, K.; Erickson, L.C. Comparison of single- versus double-bolus treatments of O6-benzylguanine for depletion of O6-methylguanine DNA methyltransferase (MGMT) activity in vivo: development of a novel fluorometric oligonucleotide assay for measurement of MGMT activity (2001), J. Pharmacol. Exp. Ther., 297, 524-530.
[Morgan 1993] Morgan, S.E.; Kelley, M.R.; Pieper, R.O. The role of the carboxyl-terminal tail in human O6-methylguanine DNA methyltransferase substrate specificity and temperature sensitivity (1993), J. Biol. Chem., 268, 19802-19809.
[Rasimas 2003a] Rasimas, J.J.; Kanugula, S.; Dalessio, P.M.; Ropson, I.J.; Fried, M.G.; Pegg, A.E. Effects of zinc occupancy on human O6-alkylguanine-DNA alkyltransferase (2003), Biochemistry, 42, 980-990.
[Liu 2004] Liu, L.; Williams, K.M.; Guengerich, F.P.; Pegg, A.E. O6-Alkylguanine-DNA alkyltransferase has opposing effects in modulating the genotoxicity of dibromomethane and bromomethyl acetate (2004), Chem. Res. Toxicol., 17, 742-752.
[Fang 2005a] Fang, M.Z.; Jin, Z.; Wang, Y.; Liao, J.; Yang, G.Y.; Wang, L.D.; Yang, C.S. Promoter hypermethylation and inactivation of O6-methylguanine-DNA methyltransferase in esophageal squamous cell carcinomas and its reactivation in cell lines (2005), Int. J. Oncol., 26, 615-622.
[Bacolod 2004] Bacolod, M.D.; Johnson, S.P.; Pegg, A.E.; Dolan, M.E.; Moschel, R.C.; Bullock, N.S.; Fang, Q.; Colvin, O.M.; Modrich, P.; Bigner, D.D.; Friedman, H.S. Brain tumor cell lines resistant to O6-benzylguanine/1,3-bis(2-chloroethyl)-1-nitrosourea chemotherapy have O6-alkylguanine-DNA alkyltransferase mutations (2004), Mol. Cancer Ther., 3, 1127-1135.
[Heinis 2006] Heinis, C.; Schmitt, S.; Kindermann, M.; Godin, G.; Johnsson, K. Evolving the substrate specificity of O6-alkylguanine-DNA alkyltransferase through loop insertion for applications in molecular imaging (2006), ACS Chem. Biol., 1, 575-584.
[Fang 2005b] Fang, Q.; Kanugula, S.; Pegg, A.E. Function of domains of human O6-alkylguanine-DNA alkyltransferase (2005), Biochemistry, 44, 15396-15405.
[Geoerger 2005] Geoerger, B.; Vassal, G.; Doz, F.; OQuigley, J.; Wartelle, M.; Watson, A.J.; Raquin, M.A.; Frappaz, D.; Chastagner, P.; Gentet, J.C.; Rubie, H.; Couanet, D.; Geoffray, A.; Djafari, L.; Margison, G.P.; Pein, F. Dose finding and O6-alkylguanine-DNA alkyltransferase study of cisplatin combined with temozolomide in paediatric solid malignancies (2005), Br. J. Cancer, 93, 529-537.
[Blough 2007] Blough, M.D.; Zlatescu, M.C.; Cairncross, J.G. O6-methylguanine-DNA methyltransferase regulation by p53 in astrocytic cells (2007), Cancer Res., 67, 580-584.
[Liu 2007] Liu, L.; Watanabe, K.; Fang, Q.; Williams, K.M.; Guengerich, F.P.; Pegg, A.E. Effect of alterations of key active site residues in O6-alkylguanine-DNA Alkyltransferase on its ability to modulate the genotoxicity of 1,2-dibromoethane (2007), Chem. Res. Toxicol., 20, 155-163.
[Juillerat 2005] Juillerat, A.; Heinis, C.; Sielaff, I.; Barnikow, J.; Jaccard, H.; Kunz, B.; Terskikh, A.; Johnsson, K. Engineering substrate specificity of O6-alkylguanine-DNA alkyltransferase for specific protein labeling in living cells (2005), Chembiochem, 6, 1263-1269.
[Sabharwal 2006] Sabharwal, A.; Middleton, M.R. Exploiting the role of O6-methylguanine-DNA-methyltransferase (MGMT) in cancer therapy (2006), Curr. Opin. Pharmacol., 6, 355-363.
[Povey 2006] Povey, A.C.; ODonnell, P.; Barber, P.; Watson, M.; Margison, G.P.; Santibanez Koref, M.F. Smoking is associated with a decrease of O6-alkylguanine-DNA alkyltransferase activity in bronchial epithelial cells (2006), Int. J. Cancer, 119, 463-466.
[Pagani 2007] Pagani, E.; Falcinelli, S.; Pepponi, R.; Turriziani, M.; Caporaso, P.; Caporali, S.; Bonmassar, E.; DAtri, S. Combined effect of temozolomide and hyperthermia on human melanoma cell growth and O6-methylguanine-DNA methyltransferase activity (2007), Int. J. Oncol., 30, 443-451.
[Kuo 2006] Kuo, C.C.; Liu, J.F.; Chang, J.Y. DNA repair enzyme, O6-methylguanine DNA methyltransferase, modulates cytotoxicity of camptothecin-derived topoisomerase I inhibitors (2006), J. Pharmacol. Exp. Ther., 316, 946-954.
[Maxwell 2006] Maxwell, J.A.; Johnson, S.P.; Quinn, J.A.; McLendon, R.E.; Ali-Osman, F.; Friedman, A.H.; Herndon, J.E.; Bierau, K.; Bigley, J.; Bigner, D.D.; Friedman, H.S. Quantitative analysis of O6-alkylguanine-DNA alkyltransferase in malignant glioma (2006), Mol. Cancer Ther., 5, 2531-2539.
[Pearson 2005] Pearson, S.J.; Ferguson, J.; Santibanez-Koref, M.; Margison, G.P. Inhibition of O6-methylguanine-DNA methyltransferase by an alkyltransferase-like protein from Escherichia coli (2005), Nucleic Acids Res., 33, 3837-3844.
[Shibata 2006] Shibata, T.; Glynn, N.; McMurry, T.B.; McElhinney, R.S.; Margison, G.P.; Williams, D.M. Novel synthesis of O6-alkylguanine containing oligodeoxyribonucleotides as substrates for the human DNA repair protein, O6-methylguanine DNA methyltransferase (MGMT) (2006), Nucleic Acids Res., 34, 1884-1891.
[Verbeek 2008] Verbeek, B.; Southgate, T.D.; Gilham, D.E.; Margison, G.P. O6-Methylguanine-DNA methyltransferase inactivation and chemotherapy (2008), Br. Med. Bull., 85, 17-33.
[McMurry 2007] McMurry, T.B. MGMT inhibitors--The Trinity College-Paterson Institute experience, a chemists perception (2007), DNA Repair, 6, 1161-1169.
[Jeuken 2007] Jeuken, J.W.; Cornelissen, S.J.; Vriezen, M.; Dekkers, M.M.; Errami, A.; Sijben, A.; Boots-Sprenger, S.H.; Wesseling, P. MS-MLPA: an attractive alternative laboratory assay for robust, reliable, and semiquantitative detection of MGMT promoter hypermethylation in gliomas (2007), Lab. Invest., 87, 1055-1065.
[Sasai 2008] Sasai, K.; Nodagashira, M.; Nishihara, H.; Aoyanagi, E.; Wang, L.; Katoh, M.; Murata, J.; Ozaki, Y.; Ito, T.; Fujimoto, S.; Kaneko, S.; Nagashima, K.; Tanaka, S. Careful exclusion of non-neoplastic brain components is required for an appropriate evaluation of O6-methylguanine-DNA methyltransferase status in glioma: relationship between immunohistochemistry and methylation analysis (2008), Am. J. Surg. Pathol., 32, 1220-1227.
[Lee 2009] Lee, S.M.; Lee, E.J.; Ko, Y.H.; Lee, S.H.; Maeng, L.; Kim, K.M. Prognostic significance of O6-methylguanine DNA methyltransferase and p57 methylation in patients with diffuse large B-cell lymphomas (2009), APMIS, 117, 87-94.
[Hermes 2008] Hermes, M.; Geisler, H.; Osswald, H.; Riehle, R.; Kloor, D. Alterations in S-adenosylhomocysteine metabolism decrease O6-methylguanine DNA methyltransferase gene expression without affecting promoter methylation (2008), Biochem. Pharmacol., 75, 2100-2111.
[Billson 2009] Billson, H.A.; Harrison, K.L.; Lees, N.P.; Hall, C.N.; Margison, G.P.; Povey, A.C. Dietary variables associated with DNA N7-methylguanine levels and O6-alkylguanine DNA-alkyltransferase activity in human colorectal mucosa (2009), Carcinogenesis, 30, 615-620.
[Lai 2008] Lai, J.C.; Cheng, Y.W.; Goan, Y.G.; Chang, J.T.; Wu, T.C.; Chen, C.Y.; Lee, H. Promoter methylation of O(6)-methylguanine-DNA-methyltransferase in lung cancer is regulated by p53 (2008), DNA Repair, 7, 1352-1363.
[Nakajima 2008] Nakajima, T.; Yamada, Y.; Shimoda, T.; Matsubara, J.; Kato, K.; Hamaguchi, T.; Shimada, Y.; Okayama, Y.; Oka, T.; Shirao, K. Combination of O6-methylguanine-DNA methyltransferase and thymidylate synthase for the prediction of fluoropyrimidine efficacy (2008), Eur. J. Cancer, 44, 400-407.
[Kim 2009] Kim, J.I.; Suh, J.T.; Choi, K.U.; Kang, H.J.; Shin, D.H.; Lee, I.S.; Moon, T.Y.; Kim, W.T. Inactivation of O6-methylguanine-DNA methyltransferase in soft tissue sarcomas: association with K-ras mutations (2009), Hum. Pathol., 40, 934-941.
[Nagasaka 2008] Nagasaka, T.; Goel, A.; Notohara, K.; Takahata, T.; Sasamoto, H.; Uchida, T.; Nishida, N.; Tanaka, N.; Boland, C.R.; Matsubara, N. Methylation pattern of the O6-methylguanine-DNA methyltransferase gene in colon during progressive colorectal tumorigenesis (2008), Int. J. Cancer, 122, 2429-2436.
[Buccoliero 2008] Buccoliero, A.M.; Castiglione, F.; Rossi Degl‘Innocenti, D.; Paglierani, M.; Maio, V.; Gheri, C.F.; Garbini, F.; Moncini, D.; Taddei, A.; Sardi, I.; Sanzo, M.; Giordano, F.; Mussa, F.; Genitori, L.; Taddei, G.L. O6-methylguanine-DNA-methyltransferase in recurring anaplastic ependymomas: PCR and immunohistochemistry (2008), J. Chemother., 20, 263-268.
[Parkinson 2008] Parkinson, J.; Wheeler, H.; Clarkson, A.; McKenzie, C.; Biggs, M.; Little, N.; Cook, R.; Messina, M.; Robinson, B.; McDonald, K. Variation of O6-methylguanine-DNA methyltransferase (MGMT) promoter methylation in serial samples in glioblastoma (2008), J. Neurooncol., 87, 71-78.
[Sabharwal 2011] Sabharwal, A.; Waters, R.; Danson, S.; Clamp, A.; Lorigan, P.; Thatcher, N.; Margison, G.P.; Middleton, M.R. Predicting the myelotoxicity of chemotherapy: the use of pretreatment O6-methylguanine-DNA methyltransferase determination in peripheral blood mononuclear cells (2011), Melanoma Res., 21, 502-508.
[Zheng 2008] Zheng, M.; Bocangel, D.; Ramesh, R.; Ekmekcioglu, S.; Poindexter, N.; Grimm, E.A.; Chada, S. Interleukin-24 overcomes temozolomide resistance and enhances cell death by down-regulation of O6-methylguanine-DNA methyltransferase in human melanoma cells (2008), Mol. Cancer Ther., 7, 3842-3851.
[Zhong 2010] Zhong, Y.; Huang, Y.; Huang, Y.; Zhang, T.; Ma, C.; Zhang, S.; Fan, W.; Chen, H.; Qian, J.; Lu, D. Effects of O6-methylguanine-DNA methyltransferase (MGMT) polymorphisms on cancer: a meta-analysis (2010), Mutagenesis, 25, 83-95.
[Remington 2009] Remington, M.; Chtchetinin, J.; Ancheta, K.; Nghiemphu, P.L.; Cloughesy, T.; Lai, A. The L84F polymorphic variant of human O6-methylguanine-DNA methyltransferase alters stability in U87MG glioma cells but not temozolomide sensitivity (2009), Neuro-oncology, 11, 22-32.
[Robinson 2010] Robinson, C.; Palomo, J.; Vogelbaum, M.A. Thin layer chromatography-based assay of O6-methylguanine-DNA methyltransferase activity in tissue (2010), Anal. Biochem., 405, 263-265.
[Lin 2012] Lin, J.W.; Wu, Y.T.; Chang, I.W. The prognostic impact of O6-methylguanine DNA methyltransferase and epidermal growth factor receptor expressions on primary gliosarcoma: a clinicopathologic and immunohistochemical study of seven cases at a single institution (2012), Indian J. Pathol. Microbiol., 54, 683-687.
[Skorvaga 1998] Skorvaga, M.; Raven, N.D.; Margison, G.P. Thermostable archaeal O6-alkylguanine-DNA alkyltransferases (1998), Proc. Natl. Acad. Sci. USA, 95, 6711-6715.
[Hongo 2015] Hongo, A.; Gu, R.; Suzuki, M.; Nemoto, N.; Nishigaki, K. A radioisotope-nondependent high-sensitivity method for measuring the activity of glioblastoma-related O6-methylguanine DNA methyltransferase (2015), Anal. Biochem., 480, 82-84.
[Fahrer 2013] Fahrer, J.; Kaina, B. O6-methylguanine-DNA methyltransferase in the defense against N-nitroso compounds and colorectal cancer (2013), Carcinogenesis, 34, 2435-2442.
[Chahal 2012] Chahal, M.; Abdulkarim, B.; Xu, Y.; Guiot, M.C.; Easaw, J.C.; Stifani, N.; Sabri, S. O6-Methylguanine-DNA methyltransferase is a novel negative effector of invasion in glioblastoma multiforme (2012), Mol. Cancer Ther., 11, 2440-2450.
[Senthong 2013] Senthong, P.; Millington, C.L.; Wilkinson, O.J.; Marriott, A.S.; Watson, A.J.; Reamtong, O.; Eyers, C.E.; Williams, D.M.; Margison, G.P.; Povey, A.C. The nitrosated bile acid DNA lesion O6-carboxymethylguanine is a substrate for the human DNA repair protein O6-methylguanine-DNA methyltransferase (2013), Nucleic Acids Res., 41, 3047-3055.
[Li 2012] Li, X.; Qian, S.; Zheng, L.; Yang, B.; He, Q.; Hu, Y. A mechanism-based fluorescent probe for labeling O6-methylguanine-DNA methyltransferase in live cells (2012), Org. Biomol. Chem., 10, 3189-3191.
[Kishida 2012] Kishida, Y.; Natsume, A.; Toda, H.; Toi, Y.; Motomura, K.; Koyama, H.; Matsuda, K.; Nakayama, O.; Sato, M.; Suzuki, M.; Kondo, Y.; Wakabayashi, T. Correlation between quantified promoter methylation and enzymatic activity of O6-methylguanine-DNA methyltransferase in glioblastomas (2012), Tumour Biol., 33, 373-381.
[Cabrini 2015] Cabrini, G.; Fabbri, E.; Lo Nigro, C.; Dechecchi, M.C.; Gambari, R. Regulation of expression of O6-methylguanine-DNA methyltransferase and the treatment of glioblastoma (Review) (2015), Int. J. Oncol., 47, 417-428 .
[Kurimoto 2017] Kurimoto, T.; Kondo, A.; Ogino, I.; Fujimura, J.; Arakawa, A.; Arai, H.; Shimizu, T. Effect of O6-methylguanine-DNA methyltransferase methylation in medulloblastoma (2017), Mol. Clin. Oncol., 7, 1107-1111 .
[Zhao 2015] Zhao, Y.; Xiao, Z.; Chen, W.; Yang, J.; Li, T.; Fan, B. Disulfiram sensitizes pituitary adenoma cells to temozolomide by regulating O6-methylguanine-DNA methyltransferase expression (2015), Mol. Med. Rep., 12, 2313-2322 .
[Chikan 2015] Chikan, N.A.; Bukhari, S.; Shabir, N.; Amin, A.; Shafi, S.; Qadri, R.A.; Patel, T.N. Atomic insight into the altered O6-methylguanine-DNA methyltransferase protein architecture in gastric cancer (2015), PLoS ONE, 10, e0127741 .
[Franceschi 2018] Franceschi, E.; Tosoni, A.; Minichillo, S.; Depenni, R.; Paccapelo, A.; Bartolini, S.; Michiara, M.; Pavesi, G.; Urbini, B.; Crisi, G.; Cavallo, M.A.; Tosatto, L.; Dazzi, C.; Biasini, C.; Pasini, G.; Balestrini, D.; Zanelli, F.; Ramponi, V.; Fioravanti, A.; Giombelli, E.; De Biase, D.; Baruzzi, A. The prognostic roles of gender and O6-methylguanine-DNA methyltransferase methylation status in glioblastoma patients The female power (2018), World Neurosurg., 112, e342-e347 .
[Yang 2019] Yang, L.; Li, W.; Zhao, Y.; Zhong, S.; Wang, X.; Jiang, S.; Cheng, Y.; Xu, H.; Zhao, G. Computational study of novel natural inhibitors targeting O6-methylguanine-DNA methyltransferase (2019), World Neurosurg., 130, e294-e306 .